Vps39: innate immunity interactions
Curated in InnateDB. Organism: Mus musculus.

- Eed physically associates with Vps39 (physical association). coimmunoprecipitation, stem cell, embryo, PMID 24457600